Organism: Mus musculus
Source: CORUM 5.0

Subunits:
Pold1
Pold2
Pold3
Pold4

Complex: DNA polymerase delta